KDM3B: pathway-derived functional interactions
Reactome functional interaction network. Organism: Homo sapiens.

KDM3B is acted on by [expression control] CTCF, CTCFL.